MetaCyc pathway: hydroxycinnamate sugar acid ester biosynthesis

3 reactions in ModelSEED biochemistry, ordered through shared intermediates.

1. rxn02076 | sinapoyl-CoA:D-glucarate O-sinapoyltransferase | Sinapoyl-CoA + Glucarate <=> CoA + O-Sinapoylglucarate | EC 2.3.1.131; dG'0 -0.3 +/- 0.6 kcal/mol (eQuilibrator)
2. rxn41656 | sinapoyl glucose:glucarate sinapoyltransferase | Glucarate + 1-O-Sinapoyl-beta-D-glucose <=> D-Glucose + O-Sinapoylglucarate | dG'0 -0.6 +/- 0.6 kcal/mol (eQuilibrator)
3. rxn17455 | sinapoyl-CoA:glucarolactone O-(hydroxycinnamoyl)transferase | H+ + Sinapoyl-CoA + 1,5-glucarolactone <=> CoA + O-Sinapoylglucarolactone | EC 2.3.1.132

Classes: Cinnamate Biosynthesis; Phenylpropanoid Derivative Biosynthesis; Secondary Metabolite Biosynthesis